Nr1d1, nuclear receptor subfamily 1, group D, member 1 (Rattus norvegicus)

Lipid-related gene in the LIPID MAPS Proteome Database (LMP012982). Gene ID 252917. UniProt Q63503.

Synonyms: REV-ERBAALPHA;
Alternate names: nuclear receptor subfamily 1 group D member 1; EAR-1; rev-erb alpha; rev-erbA-alpha; V-erbA-related protein 1; V-erbA-related protein EAR-1;
Map Location: 10q31
Summary: This gene encodes a transcription factor that is a member of the nuclear receptor subfamily 1. The encoded protein is a ligand-sensitive transcription factor that negatively regulates the expression of core clock proteins. In particular this protein represses the circadian clock transcription factor aryl hydrocarbon receptor nuclear translocator-like protein 1 (Arntl). This protein may also be involved in regulating genes that function in metabolic, inflammatory and cardiovascular processes. [provided by RefSeq, Feb 2014]
Function: Transcriptional repressor which coordinates circadian rhythm and metabolic pathways in a heme-dependent manner. Integral component of the complex transcription machinery that governs circadian rhythmicity and forms a critical negative limb of the circadian clock by directly repressing the expression of core clock components ARTNL/BMAL1, CLOCK and CRY1. Also regulates genes involved in metabolic functions, including lipid and bile acid metabolism, adipogenesis, gluconeogenesis and the macrophage inflammatory response. Acts as a receptor for heme which stimulates its interaction with the NCOR1/HDAC3 corepressor complex, enhancing transcriptional repression. Recognizes two classes of DNA response elements within the promoter of its target genes and can bind to DNA as either monomers or homodimers, depending on the nature of the response element. Binds as a monomer to a response element composed of the consensus half-site motif 5'-[A/G]GGTCA-3' preceded by an A/T-rich 5' sequence (RevRE), or as a homodimer to a direct repeat of the core motif spaced by two nucleotides (RevDR-2). Acts as a potent competitive repressor of ROR alpha (RORA) function and regulates the levels of its ligand heme by repressing the expression of PPARGC1A, a potent inducer of heme synthesis. Regulates lipid metabolism by repressing the expression of APOC3 and by influencing the activity of sterol response element binding proteins (SREBPs); represses INSIG2 which interferes with the proteolytic activation of SREBPs which in turn govern the rhythmic expression of enzymes with key functions in sterol and fatty acid synthesis. Regulates gluconeogenesis via repression of G6PC and PEPCK and adipocyte differentiation via repression of PPARG. Regulates glucagon release in pancreatic alpha-cells via the AMPK-NAMPT-SIRT1 pathway and the proliferation, glucose-induced insulin secretion and expression of key lipogenic genes in pancreatic-beta cells. Positively regulates bile acid synthesis by increasing hepatic expression of CYP7A1 via repression of NR0B2 and NFIL3 which are negative regulators of CYP7A1. Modulates skeletal muscle oxidative capacity by regulating mitochondrial biogenesis and autophagy; controls mitochondrial biogenesis and respiration by interfering with the STK11-PRKAA1/2-SIRT1-PPARGC1A signaling pathway. Represses the expression of SERPINE1/PAI1, an important modulator of cardiovascular disease and the expression of inflammatory cytokines and chemokines in macrophages. Represses gene expression at a distance in macrophages by inhibiting the transcription of enhancer-derived RNAs (eRNAs). Plays a role in the circadian regulation of body temperature and negatively regulates thermogenic transcriptional programs in brown adipose tissue (BAT); imposes a circadian oscillation in BAT activity, increasing body temperature when awake and depressing thermogenesis during sleep. In concert with NR2E3, regulates transcriptional networks critical for photoreceptor development and function. In addition to its activity as a repressor, can also act as a transcriptional activator. In the ovarian granulosa cells acts as a transcriptional activator of STAR which plays a role in steroid biosynthesis. In collaboration with SP1, activates GJA1 transcription in a heme-independent manner
Induction: In bladder smooth muscle cells, exhibits night/day variations with a peak time at circadian time (CT) 4-12 and a trough at CT16-24
Ptm: Ubiquitinated, leading to its proteasomal degradation
Similarity: Belongs to the nuclear hormone receptor family. NR1 subfamily
Similarity: Contains 1 nuclear receptor DNA-binding domain
Subcellular Location: Nucleus {ECO:0000255 PROSITE- ProRule:PRU00407}. Cytoplasm . Cell projection, dendrite . Cell projection, dendritic spine . Note=Localizes to the cytoplasm, dendrites and dendritic spine in the presence of OPHN1
Subunit: Binds DNA as a monomer or a homodimer. Interacts with C1D, NR2E3, SP1 and ZNHIT1. Interacts with OPHN1 (via C-terminus). Interacts with PER2; the interaction associates PER2 to ARNTL promoter region. Interacts with CRY1. Interacts with CCAR2 (By similarity). {ECO:0000250 UniProtKB:P20393, ECO:0000269 PubMed:21874017}.
KEGG pathways: Circadian rhythm
Reactome pathways: BMAL1:CLOCK,NPAS2 activates circadian gene expression; Circadian Clock; Fatty acid, triacylglycerol, and ketone body metabolism; Gene Expression; Generic Transcription Pathway; Metabolism; Metabolism of lipids and lipoproteins; Nuclear Receptor transcription pathway; PPARA activates gene expression; Regulation of lipid metabolism by Peroxisome proliferator-activated receptor alpha (PPARalpha); REV-ERBA represses gene expression; RORA activates circadian gene expression
GO function: core promoter sequence-specific DNA binding (ISS); sequence-specific DNA binding transcription factor activity (IEA); steroid hormone receptor activity (IEA); transcription corepressor binding (ISS); zinc ion binding (IEA)
GO process: cell differentiation (IEA); circadian regulation of gene expression (ISS); circadian temperature homeostasis (ISS); glycogen biosynthetic process (ISS); negative regulation of transcription, DNA-templated (ISS); positive regulation of bile acid biosynthetic process (ISS); positive regulation of transcription, DNA-templated (IDA); proteasomal protein catabolic process (ISS); regulation of cholesterol homeostasis (ISS); regulation of circadian rhythm (IDA); regulation of fat cell differentiation (ISS); regulation of gluconeogenesis by regulation of transcription from RNA polymerase II promoter (ISS); regulation of insulin secretion involved in cellular response to glucose stimulus (ISS); regulation of lipid metabolic process (ISS); regulation of type B pancreatic cell proliferation (ISS); response to leptin (ISS); transcription, DNA-templated (IEA)
GO component: cytoplasm (ISS); dendrite (ISS); dendritic spine (ISS); nucleus (ISS)
Domains: Nuclear hormone receptor, ligand-binding; Nuclear hormone receptor, ligand-binding, core; Steroid hormone receptor; Zinc finger, NHR/GATA-type; Zinc finger, nuclear hormone receptor-type